Sqstm1 (MGI:MGI:107931)
GO-CAM causal activity model. Organism: Mus musculus.

Annotated activities:
- Sqstm1 has identical protein binding [direct assay: PMID 21220506]
- Sqstm1 acts causally upstream of or within negative regulation of transcription by RNA polymerase II (occurs in macrophage; input Nqo1; input Marco) [mutant phenotype: PMID 24035364]
- Sqstm1 has protein binding; input Ntrk1 [physical interaction: PMID 17389358]
- Sqstm1 has protein binding; input Ulk1 [physical interaction: PMID 17389358]
- Sqstm1 has protein binding; input Trim50 [physical interaction: PMID 22792322]
- Sqstm1 has transcription coregulator activity [author statement supported by traceable reference: PMID 10458914]
Other statements:
- Sqstm1 (located in aggresome) [direct assay: PMID 22792322]
- Sqstm1 (located in autolysosome) [direct assay: PMID 26284655]
- Sqstm1 (located in autophagosome (part of myotube)) [direct assay: PMID 24713655]
- Sqstm1 (located in autophagosome) [sequence orthology: PMID 24954904]
- Sqstm1 (located in phagophore assembly site (part of fibroblast)) [direct assay: PMID 21220506]
- Sqstm1 (located in sperm midpiece) [direct assay: PMID 22033522]